Pathway figure: Modular and metabolic engineering of S
Paper: Photosynthetic conversion of CO2 to farnesyl diphosphate-derived phytochemicals (amorpha-4,11-diene and squalene) by engineered cyanobacteria. Sun Young Choi, et al. Biotechnol Biofuels. 2016;9:202. PMC5034544, F1

Caption: Modular and metabolic engineering of S. elongatus PCC 7942 for photosynthetic amorpha-4,11-diene and squalene productions from CO2. a Heterologous expression of key enzymes derived from E. coli were introduced to direct the carbon flux to the native 2-C-methyl-d-erythritol 4-phosphate (MEP) pathway as a module of OverMEP. The second module (TPS terpene synthase) is an enzymatic conversion of farnesyl diphosphate (FPP) to either heterologous sesqui- or triterpene as a final carbon sink. Based on the OverMEP strains, heterologous amorphadiene synthase (ADS) and squalene synthase (SQS) were expressed, respectively. A molecule of FPP was converted to amorphadiene catalyzed by ADS, or a reductive dimerization of two molecules of FPP was catalyzed by SQS to produce squalene. b Schematic diagrams of the construction of S. elongatus PCC 7942 strains that produce either amorphadiene or squalene. The heterologous genes dxs, dxs-idi, dxs-dxr-idi, dxr-idi-ispA, dxs-idi-ispA, dxs-dxr-idi-ispA were introduced to a neutral site I (NSI) of S. elongatus genomic DNA, respectively. Subsequently, the ADS or SQS genes were introduced to neutral site II (NSII). Each strain was verified by PCR using a pair of oligonucleotides shown as red arrows and their sequences are listed in Additional file : Table S1. The corresponding DNA fragments (1, 2 and 3) are shown in gel images. Also, the DNA sequences were verified correctly. Abbreviations of the corresponding gene are dxs (Ec) 1-deoxy-d-xylulose-5-phosphate synthase of E. coli, idi (Ec) isopentenyl diphosphate isomerase of E. coli, dxr (Ec) 1-deoxy-d-xylulose 5-phosphate reductase of E. coli, ispA (Ec) farnesyl diphosphate synthase (IspA) of E. coli, ADS (Aa) amorpha-4,11-dien synthase of A. annua, SQS (Sc), squalene synthase of S. cerevisiae, G3P glyceraldehyde 3-phosphate, DXP 1-deoxy-d- xylulose-5-phosphate, MEP 2-C-methyl-d-erythritol-4-phosphate, CDP-ME 4-diphosphocytidyl-2-C-methyl-d-erythritol; CDP-MEP 4-diphosphocytidyl-2C-methyl-d-erythritol-2-phosphate, MEcPP 2C-methyl-d-erythritol-2,4-cyclodiphosphate, HMBPP (E)-4-hydroxy-3-methylbut-2-enyl-diphosphate, IPP isopentenyl diphosphate, DMAPP dimethylallyl diphosphate, FPP farnesyl diphosphate
